Reaction: trans-L-3-Hydroxyproline <-> cis-3-Hydroxy-D-proline (SABIO-RK)

Agrobacterium tumefaciens: 4-hydroxyproline epimerase (EC 5.1.1.8), Atu0398 (A9CKB4). Source: Prediction and characterization of enzymatic activities guided by sequence similarity and genome neighborhood networks (PMID 24980702).
  trans-L-3-Hydroxyproline => cis-3-Hydroxy-D-proline; recombinant; pH 8, 25 °C; Km(trans-L-3-Hydroxyproline) 0.025 ± 0.007 M, kcat/Km(trans-L-3-Hydroxyproline) 160 M^-1 s^-1, kcat 4 ± 0.6 s^-1
Agrobacterium vitis: 4-hydroxyproline epimerase (EC 5.1.1.8), Avi_0518 (B9JQV3). Source: Prediction and characterization of enzymatic activities guided by sequence similarity and genome neighborhood networks (PMID 24980702).
  trans-L-3-Hydroxyproline => cis-3-Hydroxy-D-proline; recombinant; pH 8, 25 °C; Km(trans-L-3-Hydroxyproline) 0.0048 ± 0.0009 M, kcat 0.75 ± 0.04 s^-1, kcat/Km(trans-L-3-Hydroxyproline) 160 M^-1 s^-1
Brucella melitensis biotype 1: 4-hydroxyproline epimerase (EC 5.1.1.8), BMEI1586 (Q8YFD6). Source: Prediction and characterization of enzymatic activities guided by sequence similarity and genome neighborhood networks (PMID 24980702).
  trans-L-3-Hydroxyproline => cis-3-Hydroxy-D-proline; recombinant; pH 8, 25 °C; Km(trans-L-3-Hydroxyproline) 0.0026 ± 0.0004 M, kcat 0.085 ± 0.003 s^-1, kcat/Km(trans-L-3-Hydroxyproline) 33 M^-1 s^-1
Burkholderia multivorans: 4-hydroxyproline epimerase (EC 5.1.1.8).
  trans-L-3-Hydroxyproline => cis-3-Hydroxy-D-proline; recombinant; pH 8, 25 °C; kcat 0.34 ± 0.03 s^-1
Burkholderia multivorans: 4-hydroxyproline epimerase (EC 5.1.1.8), prdF (A9AKG8). Source: Prediction and characterization of enzymatic activities guided by sequence similarity and genome neighborhood networks (PMID 24980702).
  trans-L-3-Hydroxyproline => cis-3-Hydroxy-D-proline; recombinant; pH 8, 25 °C; kcat/Km(trans-L-3-Hydroxyproline) 1700 M^-1 s^-1, Km(trans-L-3-Hydroxyproline) 0.018 ± 0.002 M, kcat 30 ± 1 s^-1
Chromobacterium violaceum: 4-hydroxyproline epimerase (EC 5.1.1.8), CV_2826 (Q7NU77). Source: Prediction and characterization of enzymatic activities guided by sequence similarity and genome neighborhood networks (PMID 24980702).
  trans-L-3-Hydroxyproline => cis-3-Hydroxy-D-proline; recombinant; pH 8, 25 °C; kcat/Km(trans-L-3-Hydroxyproline) 520 M^-1 s^-1, Km(trans-L-3-Hydroxyproline) 0.057 ± 0.004 M, kcat 30 ± 0.6 s^-1
Ochrobactrum anthropi: 4-hydroxyproline epimerase (EC 5.1.1.8), Oant_1111 (A6WXX7). Source: Prediction and characterization of enzymatic activities guided by sequence similarity and genome neighborhood networks (PMID 24980702).
  trans-L-3-Hydroxyproline => cis-3-Hydroxy-D-proline; recombinant; pH 8, 25 °C; kcat/Km(trans-L-3-Hydroxyproline) 77 M^-1 s^-1, kcat 2.4 ± 0.2 s^-1, Km(trans-L-3-Hydroxyproline) 0.031 ± 0.007 M
Pseudomonas putida: 4-hydroxyproline epimerase (EC 5.1.1.8), Pput_1285 (A5VZY6). Source: Prediction and characterization of enzymatic activities guided by sequence similarity and genome neighborhood networks (PMID 24980702).
  trans-L-3-Hydroxyproline => cis-3-Hydroxy-D-proline; recombinant; pH 8, 25 °C; Km(trans-L-3-Hydroxyproline) 0.019 ± 0.005 M, kcat 4.8 ± 0.6 s^-1, kcat/Km(trans-L-3-Hydroxyproline) 250 M^-1 s^-1
Rhizobium etli: 4-hydroxyproline epimerase (EC 5.1.1.8), RHE_CH00452 (Q2KD13). Source: Prediction and characterization of enzymatic activities guided by sequence similarity and genome neighborhood networks (PMID 24980702).
  trans-L-3-Hydroxyproline => cis-3-Hydroxy-D-proline; recombinant; pH 8, 25 °C; kcat/Km(trans-L-3-Hydroxyproline) 450 M^-1 s^-1, kcat 0.94 ± 0.06 s^-1, Km(trans-L-3-Hydroxyproline) 0.0021 ± 0.0007 M
Xanthomonas campestris: 4-hydroxyproline epimerase (EC 5.1.1.8), XCC2415 (Q8P833). Source: Prediction and characterization of enzymatic activities guided by sequence similarity and genome neighborhood networks (PMID 24980702).
  trans-L-3-Hydroxyproline => cis-3-Hydroxy-D-proline; recombinant; pH 8, 25 °C; kcat 1.3 ± 0.07 s^-1, kcat/Km(trans-L-3-Hydroxyproline) 86 M^-1 s^-1, Km(trans-L-3-Hydroxyproline) 0.015 ± 0.003 M